FAD synthase
Rhea reaction RHEA:17237

Enzyme classification: EC 2.7.7.2, FAD synthase
Equation: FMN + ATP + H(+) = FAD + diphosphate
Left side:
- FMN [FMN(3−)]: CHEBI:58210; formula C17H18N4O9P, charge -3; SMILES Cc1cc2nc3c(=O)[n-]c(=O)nc-3n(C[C@H](O)[C@H](O)[C@H](O)COP(=O)([O-])[O-])c2cc1C
- ATP [ATP(4−)]: CHEBI:30616; formula C10H12N5O13P3, charge -4; SMILES Nc1ncnc2c1ncn2[C@@H]1O[C@H](COP(=O)([O-])OP(=O)([O-])OP(=O)([O-])[O-])[C@@H](O)[C@H]1O
- H(+) [hydron]: CHEBI:15378; formula H, charge 1; SMILES [H+]
Right side:
- FAD [FAD(3−)]: CHEBI:57692; formula C27H30N9O15P2, charge -3; SMILES Cc1cc2nc3c(=O)[n-]c(=O)nc-3n(C[C@H](O)[C@H](O)[C@H](O)COP(=O)([O-])OP(=O)([O-])OC[C@H]3O[C@@H](n4cnc5c(N)ncnc54)[C@H](O)[C@@H]3O)c2cc1C
- diphosphate [diphosphate(3−)]: CHEBI:33019; formula HO7P2, charge -3; SMILES O=P([O-])([O-])OP(=O)([O-])O
Reaction SMILES (left to right): CC1=C(C)C=C2C(=C1)/N=C1/C(=O)[N-]C(=O)N=C1N2C[C@H](O)[C@H](O)[C@H](O)COP(=O)([O-])[O-].NC1=NC=NC2=C1N=CN2[C@@H]1O[C@H](COP(=O)([O-])OP(=O)([O-])OP(=O)([O-])[O-])[C@@H](O)[C@H]1O.[H+]>>CC1=CC2=C(C=C1C)N(C[C@H](O)[C@H](O)[C@H](O)COP(=O)([O-])OP(=O)([O-])OC[C@H]1O[C@@H](N3C=NC4=C3N=CN=C4N)[C@H](O)[C@@H]1O)C1=NC(=O)[N-]C(=O)C1=N2.O=P([O-])([O-])OP(=O)([O-])O
Status: approved, chemically balanced.
Gene Ontology function: GO:0003919 FMN adenylyltransferase activity
Cross-references: Reactome R-HSA-196929.4; EcoCyc FADSYN-RXN; MetaCyc FADSYN-RXN; KEGG R00161

Enzymes curated in Swiss-Prot (94 proteins, 91 organisms):
- Arabidopsis thaliana (Mouse-ear cress): RIBF2, FAD synthetase 2, chloroplastic (Q8VZR0; physiological direction left-to-right; experimental; PMID:18713732); RIBF1, FAD synthetase 1, chloroplastic (Q9FMW8; experimental; PMID:18713732); FADS1, Bifunctional cytosolic FAD synthase/FAD diphosphatase-like (Q9LZE4; experimental; PMID:36273586)
- Candida glabrata (strain ATCC 2001 / BCRC 20586 / JCM 3761 / NBRC 0622 / NRRL Y-65 / CBS 138) (Yeast) (Nakaseomyces glabratus): FMNAT, FAD synthase (Q6FNA9; physiological direction left-to-right; experimental; PMID:19375431, PMID:23663086)
- Chlamydomonas reinhardtii (Chlamydomonas smithii): FADS1, Bifunctional cytosolic FAD synthase/FAD diphosphatase (A0A2K3D179; experimental; PMID:36273586)
- Corynebacterium ammoniagenes (Brevibacterium ammoniagenes): ribF, Bifunctional riboflavin kinase/FMN adenylyltransferase (Q59263; experimental; PMID:3023344)
- Geobacillus thermodenitrificans (strain NG80-2): ribF, Putative bifunctional riboflavin kinase/FMN adenylyltransferase (A4IT50; experimental; PMID:19942660)
- Homo sapiens (Human): FLAD1, Bifunctional FAD diphosphatase/FAD synthase (Q8NFF5; physiological direction left-to-right; experimental; PMID:16643857, PMID:21924249, PMID:21951714, PMID:23443125, PMID:25135855, PMID:25954742, PMID:38688286)
- Listeria monocytogenes serovar 1/2a (strain ATCC BAA-679 / EGD-e): ribCF, Bifunctional riboflavin kinase/FMN adenylyltransferase (Q8Y7F2; experimental; PMID:27672192); ribC, FAD synthetase (Q8Y914; experimental; PMID:27672192)
- Methanocaldococcus jannaschii (strain ATCC 43067 / DSM 2661 / JAL-1 / JCM 10045 / NBRC 100440) (Methanococcus jannaschii): ribL, FAD synthase (Q58579; experimental; PMID:20822113)
- Rattus norvegicus (Rat): Flad1, Bifunctional FAD diphosphatase/FAD synthase (D4A4P4; physiological direction left-to-right; experimental; PMID:9211336)
- Saccharomyces cerevisiae (strain ATCC 204508 / S288c) (Baker's yeast): FAD1, FAD synthase (P38913; physiological direction left-to-right; experimental; PMID:7799934)
- Aciduliprofundum boonei (strain DSM 19572 / T469): ribL, FAD synthase (B5I9H4; by sequence model)
- Archaeoglobus fulgidus (strain ATCC 49558 / DSM 4304 / JCM 9628 / NBRC 100126 / VC-16): ribL, FAD synthase (O28854; by sequence model)
- Archaeoglobus profundus (strain DSM 5631 / JCM 9629 / NBRC 100127 / Av18): ribL, FAD synthase (D2RES5; by sequence model)
- Bacillus subtilis (strain 168): ribC, Bifunctional riboflavin kinase/FMN adenylyltransferase (P54575; by similarity)
- Buchnera aphidicola subsp. Acyrthosiphon pisum (strain APS) (Acyrthosiphon pisum symbiotic bacterium): ribF, Bifunctional riboflavin kinase/FMN adenylyltransferase (P57250; by similarity)
- Buchnera aphidicola subsp. Schizaphis graminum (strain Sg): ribF, Bifunctional riboflavin kinase/FMN adenylyltransferase (Q8K9Z1; by similarity)
- Caenorhabditis briggsae: flad-1, Bifunctional FAD diphosphatase/FAD synthase (Q626I0; physiological direction left-to-right; by similarity)
- Caenorhabditis elegans: flad-1, Probable FAD synthase (Q22017)
- Danio rerio (Zebrafish) (Brachydanio rerio): flad1, Bifunctional FAD diphosphatase/FAD synthase (Q68EH8; physiological direction left-to-right; by similarity)
- Escherichia coli (strain K12): ribF, Bifunctional riboflavin kinase/FMN adenylyltransferase (P0AG40; by similarity)
- Escherichia coli O157:H7: ribF, Bifunctional riboflavin kinase/FMN adenylyltransferase (P0AG42; by similarity)
- Escherichia coli O6:H1 (strain CFT073 / ATCC 700928 / UPEC): ribF, Bifunctional riboflavin kinase/FMN adenylyltransferase (P0AG41; by similarity)
- Ferroglobus placidus (strain DSM 10642 / AEDII12DO): ribL, FAD synthase (D3RZA9; by sequence model)
- Haemophilus influenzae (strain ATCC 51907 / DSM 11121 / KW20 / Rd): ribF, Bifunctional riboflavin kinase/FMN adenylyltransferase (P44957; by similarity)
- Halalkalicoccus jeotgali (strain DSM 18796 / CECT 7217 / JCM 14584 / KCTC 4019 / B3): ribL, FAD synthase (D8J4S4; by sequence model)
- Halobacterium salinarum (strain ATCC 29341 / DSM 671 / R1): ribL, FAD synthase (B0R450; by sequence model)
- Halobacterium salinarum (strain ATCC 700922 / JCM 11081 / NRC-1) (Halobacterium halobium): ribL, FAD synthase (Q9HRB2; by sequence model)
- Haloferax volcanii (strain ATCC 29605 / DSM 3757 / JCM 8879 / NBRC 14742 / NCIMB 2012 / VKM B-1768 / DS2) (Halobacterium volcanii): ribL, FAD synthase (D4GVJ2; by sequence model)
- Halomicrobium mukohataei (strain ATCC 700874 / DSM 12286 / JCM 9738 / NCIMB 13541) (Haloarcula mukohataei): ribL, FAD synthase (C7P4K0; by sequence model)
- Halorhabdus utahensis (strain DSM 12940 / JCM 11049 / AX-2): ribL, FAD synthase (C7NTR1; by sequence model)
- Halorubrum lacusprofundi (strain ATCC 49239 / DSM 5036 / JCM 8891 / ACAM 34): ribL, FAD synthase (B9LSN4; by sequence model)
- Haloterrigena turkmenica (strain ATCC 51198 / DSM 5511 / JCM 9101 / NCIMB 13204 / VKM B-1734 / 4k) (Halococcus turkmenicus): ribL, FAD synthase (D2RTP8; by sequence model)
- Korarchaeum cryptofilum (strain OPF8): ribL, FAD synthase (B1L7J8; by sequence model)
- Mesocricetus auratus (Golden hamster): FLAD1, Bifunctional FAD diphosphatase/FAD synthase (A0A1U8CC89; physiological direction left-to-right; by similarity)
- Methanobrevibacter ruminantium (strain ATCC 35063 / DSM 1093 / JCM 13430 / OCM 146 / M1) (Methanobacterium ruminantium): ribL, FAD synthase (D3DZ18; by sequence model)
- Methanobrevibacter smithii (strain ATCC 35061 / DSM 861 / OCM 144 / PS): ribL, FAD synthase (A5ULI6; by sequence model)
- Methanocaldococcus fervens (strain DSM 4213 / JCM 15782 / AG86) (Methanococcus fervens): ribL, FAD synthase (C7P607; by sequence model)
- Methanocaldococcus infernus (strain DSM 11812 / JCM 15783 / ME): ribL, FAD synthase (D5VUB0; by sequence model)
- Methanocaldococcus sp. (strain FS406-22): ribL, FAD synthase (D3S3T0; by sequence model)
- Methanocaldococcus vulcanius (strain ATCC 700851 / DSM 12094 / M7) (Methanococcus vulcanius): ribL, FAD synthase (C9RF94; by sequence model)
- Methanocella arvoryzae (strain DSM 22066 / NBRC 105507 / MRE50): ribL, FAD synthase (Q0W933; by sequence model)
- Methanocella paludicola (strain DSM 17711 / JCM 13418 / NBRC 101707 / SANAE): ribL, FAD synthase (D1YZF2; by sequence model)
- Methanococcoides burtonii (strain DSM 6242 / NBRC 107633 / OCM 468 / ACE-M): ribL, FAD synthase (Q12YR1; by sequence model)
- Methanococcus aeolicus (strain ATCC BAA-1280 / DSM 17508 / OCM 812 / Nankai-3): ribL, FAD synthase (A6UWK8; by sequence model)
- Methanococcus maripaludis (strain C5 / ATCC BAA-1333): ribL, FAD synthase (A4FXX6; by sequence model)
- Methanococcus maripaludis (strain C6 / ATCC BAA-1332): ribL, FAD synthase (A9AB01; by sequence model)
- Methanococcus maripaludis (strain C7 / ATCC BAA-1331): ribL, FAD synthase (A6VFN4; by sequence model)
- Methanococcus maripaludis (strain DSM 14266 / JCM 13030 / NBRC 101832 / S2 / LL): ribL, FAD synthase (Q6LYP5; by sequence model)
- Methanococcus vannielii (strain ATCC 35089 / DSM 1224 / JCM 13029 / OCM 148 / SB): ribL, FAD synthase (A6UNT3; by sequence model)
- Methanococcus voltae (strain ATCC BAA-1334 / A3): ribL, FAD synthase (D7DTT8; by sequence model)
- Methanocorpusculum labreanum (strain ATCC 43576 / DSM 4855 / Z): ribL, FAD synthase (A2SQH8; by sequence model)
- Methanoculleus marisnigri (strain ATCC 35101 / DSM 1498 / JR1): ribL, FAD synthase (A3CXW9; by sequence model)
- Methanohalobium evestigatum (strain ATCC BAA-1072 / DSM 3721 / NBRC 107634 / OCM 161 / Z-7303): ribL, FAD synthase (D7E8Z9; by sequence model)
- Methanohalophilus mahii (strain ATCC 35705 / DSM 5219 / SLP): ribL, FAD synthase (D5EBS7; by sequence model)
- Methanolacinia petrolearia (strain DSM 11571 / OCM 486 / SEBR 4847) (Methanoplanus petrolearius): ribL, FAD synthase (E1RHM5; by sequence model)
- Methanopyrus kandleri (strain AV19 / DSM 6324 / JCM 9639 / NBRC 100938): ribL, FAD synthase (Q8TXT2; by sequence model)
- Methanoregula boonei (strain DSM 21154 / JCM 14090 / 6A8): ribL, FAD synthase (A7I4S0; by sequence model)
- Methanosarcina acetivorans (strain ATCC 35395 / DSM 2834 / JCM 12185 / C2A): ribL, FAD synthase (Q8TPT5; by sequence model)
- Methanosarcina barkeri (strain Fusaro / DSM 804): ribL, FAD synthase (Q46AS7; by sequence model)
- Methanosarcina mazei (strain ATCC BAA-159 / DSM 3647 / Goe1 / Go1 / JCM 11833 / OCM 88) (Methanosarcina frisia): ribL, FAD synthase (Q8Q095; by sequence model)
- Methanosphaera stadtmanae (strain ATCC 43021 / DSM 3091 / JCM 11832 / MCB-3): ribL, FAD synthase (Q2NHB2; by sequence model)
- Methanosphaerula palustris (strain ATCC BAA-1556 / DSM 19958 / E1-9c): ribL, FAD synthase (B8GJN8; by sequence model)
- Methanospirillum hungatei JF-1 (strain ATCC 27890 / DSM 864 / NBRC 100397 / JF-1): ribL, FAD synthase (Q2FT79; by sequence model)
- Methanothermobacter marburgensis (strain ATCC BAA-927 / DSM 2133 / JCM 14651 / NBRC 100331 / OCM 82 / Marburg) (Methanobacterium thermoautotrophicum): ribL, FAD synthase (D9PX81; by sequence model)
- Methanothermobacter thermautotrophicus (strain ATCC 29096 / DSM 1053 / JCM 10044 / NBRC 100330 / Delta H) (Methanobacterium thermoautotrophicum): ribL, FAD synthase (O26932; by sequence model)
- Methanothermus fervidus (strain ATCC 43054 / DSM 2088 / JCM 10308 / V24 S): ribL, FAD synthase (E3GWN9; by sequence model)
- Methanothrix thermoacetophila (strain DSM 6194 / JCM 14653 / NBRC 101360 / PT) (Methanosaeta thermophila): ribL, FAD synthase (A0B7A6; by sequence model)
- Mus musculus (Mouse): Flad1, Bifunctional FAD diphosphatase/FAD synthase (Q8R123; physiological direction left-to-right; by similarity)
- Mycoplasmoides gallisepticum (strain R(low / passage 15 / clone 2)) (Mycoplasma gallisepticum): ribF/mnmA, Trifunctional protein RibF/MnmA (Q7NBZ0)
- Mycoplasmoides genitalium (strain ATCC 33530 / DSM 19775 / NCTC 10195 / G37) (Mycoplasma genitalium): ribF, Bifunctional riboflavin kinase/FMN adenylyltransferase (P47391; by similarity)
- Mycoplasmoides pneumoniae (strain ATCC 29342 / M129 / Subtype 1) (Mycoplasma pneumoniae): ribF, Bifunctional riboflavin kinase/FMN adenylyltransferase (P75587; by similarity)
- Natrialba magadii (strain ATCC 43099 / DSM 3394 / CCM 3739 / CIP 104546 / IAM 13178 / JCM 8861 / NBRC 102185 / NCIMB 2190 / MS3) (Natronobacterium magadii): ribL, FAD synthase (D3SYU6; by sequence model)
- Natronomonas pharaonis (strain ATCC 35678 / DSM 2160 / CIP 103997 / JCM 8858 / NBRC 14720 / NCIMB 2260 / Gabara) (Halobacterium pharaonis): ribL, FAD synthase (Q3IQ95; by sequence model)
- Oryza sativa subsp. japonica (Rice): RIBF, FAD synthetase, chloroplastic (Q10BX9)
- Picrophilus torridus (strain ATCC 700027 / DSM 9790 / JCM 10055 / NBRC 100828 / KAW 2/3): ribL, FAD synthase (Q6L0A7; by sequence model)
- Pongo abelii (Sumatran orangutan) (Pongo pygmaeus abelii): FLAD1, Bifunctional FAD diphosphatase/FAD synthase (Q5RCH4; physiological direction left-to-right; by similarity)
- Pseudomonas fluorescens: ribF, Bifunctional riboflavin kinase/FMN adenylyltransferase (P22990; by similarity)
- Pyrococcus abyssi (strain GE5 / Orsay): ribL, FAD synthase (Q9UZ37; by sequence model)
- Pyrococcus furiosus (strain ATCC 43587 / DSM 3638 / JCM 8422 / Vc1): ribL, FAD synthase (Q8U1T9; by sequence model)
- Pyrococcus horikoshii (strain ATCC 700860 / DSM 12428 / JCM 9974 / NBRC 100139 / OT-3): ribL, FAD synthase (O58466; by sequence model)
- Rhodococcus opacus (Nocardia opaca): ribF, Putative bifunctional riboflavin kinase/FMN adenylyltransferase (O84990; by similarity)
- Schizosaccharomyces pombe (strain 972 / ATCC 24843) (Fission yeast): nad1, FAD synthase (O74841; physiological direction left-to-right; by similarity)
- Shigella flexneri: ribF, Bifunctional riboflavin kinase/FMN adenylyltransferase (P0AG43; by similarity)
- Synechocystis sp. (strain ATCC 27184 / PCC 6803 / Kazusa): ribF, Bifunctional riboflavin kinase/FMN adenylyltransferase (P73651; by similarity)
- Thermococcus gammatolerans (strain DSM 15229 / JCM 11827 / EJ3): ribL, FAD synthase (C5A1S7; by sequence model)
- Thermococcus kodakarensis (strain ATCC BAA-918 / JCM 12380 / KOD1) (Pyrococcus kodakaraensis (strain KOD1)): ribL, FAD synthase (Q5JHT4; by sequence model)
- Thermococcus onnurineus (strain NA1): ribL, FAD synthase (B6YXC8; by sequence model)
- Thermococcus sibiricus (strain DSM 12597 / MM 739): ribL, FAD synthase (C6A439; by sequence model)
- Thermoplasma acidophilum (strain ATCC 25905 / DSM 1728 / JCM 9062 / NBRC 15155 / AMRC-C165): ribL, FAD synthase (Q9HJ34; by sequence model)
- Thermoplasma volcanium (strain ATCC 51530 / DSM 4299 / JCM 9571 / NBRC 15438 / GSS1): ribL, FAD synthase (Q979C2; by sequence model)
- Xenopus laevis (African clawed frog): flad1, Bifunctional FAD diphosphatase/FAD synthase (Q6ING7; physiological direction left-to-right; by similarity)

Literature: PMID:19942660, PMID:20822113, PMID:16183635, PMID:39189775, PMID:17049878, PMID:27672192, PMID:3023344, PMID:16643857
